Reaction: 1-14:0-2-lysophosphatidylcholine + Triacylglycerol (14:0/14:0/16:1(9Z)) = Phosphatidylcholine(14:0/16:1(9Z)) + 1,2 ditetradecanoylglycerol
Not balanced or not checked.
Compounds:
- 1-14:0-2-lysophosphatidylcholine (MNXM1091648; biggM:1agpc140)
- Triacylglycerol (14:0/14:0/16:1(9Z)) (MNXM1094158; biggM:tag1401401619Z)
- Phosphatidylcholine(14:0/16:1(9Z)) (MNXM1093704; biggM:pc1401619Z)
- 1,2 ditetradecanoylglycerol (MNXM2902; chebi:83320), C31H60O5, charge 0, SMILES CCCCCCCCCCCCCC(=O)OCC(CO)OC(=O)CCCCCCCCCCCCC

The same reaction in each source database:
- BiGG: 1-14:0-2-lysophosphatidylcholine + Triacylglycerol (14:0/14:0/16:1(9Z)) = 1,2-Diacyl-sn-glycerol (ditetradecanoyl, n-C14:0) + Phosphatidylcholine(14:0/16:1(9Z))

Names: Phospholipid: diacylglycerol acyltransferase (14:0/14:0/16:1(9Z))

Source identifiers: BiGG PLDAGAT_MYRS_MYRS_HDE_PC_1_c
MetaNetX MNXR161756
